An enzyme

Reaction
acetyl-CoA + carnitine = CoA + O-acetylcarnitine

Reactions in KEGG
Acetyl-CoA + Carnitine <=> CoA + O-Acetylcarnitine (R02396)

Substrates
acetyl-CoA; carnitine

Products
CoA; O-acetylcarnitine

The enzyme described above: carnitine O-acetyltransferase
EC 2.3.1.7
Class: Transferases > Acyltransferases > Transferring groups other than aminoacyl groups
Systematic name: acetyl-CoA:carnitine O-acetyltransferase
Also called: acetyl-CoA-carnitine O-acetyltransferase; acetylcarnitine transferase; carnitine acetyl coenzyme A transferase; carnitine acetylase; carnitine acetyltransferase; carnitine-acetyl-CoA transferase; CATC

Comment
Also acts on propanoyl-CoA and butanoyl-CoA (cf. EC 2.3.1.21 carnitine O-palmitoyltransferase and EC 2.3.1.137 carnitine O-octanoyltransferase).

Orthologs
carnitine O-acetyltransferase (CRAT, K00624): human CRAT; budding yeast YAT1, YAT2, CAT2

History
EC 2.3.1.7 created 1961

References
CHASE JF et al. THE PREPARATION OF CRYSTALLIN CARNITINE ACETYLTRANSFERASE. Biochim Biophys Acta 96:162-5 (1965) PMID:14285260
FRIEDMAN S and FRAENKEL G. Reversible enzymatic acetylation of carnitine. Arch Biochem Biophys 59:491-501 (1955) PMID:13275966
Miyazawa S et al. Purification and properties of carnitine acetyltransferase from rat liver. J Biochem 93:439-51 (1983) PMID:6404901
